Data on one enzyme class from the literature (BRENDA) (part 1 of 2)

Reaction and mechanism:
- ATP + H2O + lipopolysaccharide[side 1] = ADP + phosphate + lipopolysaccharide[side 2] (LptB2FG tetramer mechanism: 1. Resting: the LptB nucleotide-binding sites are unoccupied, and the LptF/G cavity is oriented inwards. 2. Open: ATP binds LptB, inducing the LptF/G cavity to open away from the IM, and receives the Lipid A moiety of LPS, which is still embedded in the IM. 3. Close: LptB hydrolyzes ATP, inducing the LptF/G cavity to close again. LPS is forced out of the IM into the periplasm); Escherichia coli, Pseudomonas aeruginosa, Neisseria meningitidis serogroup B / serotype 15 [Hicks 2018]

Natural substrates and products:
- the Lpt (LPS transport) system forms a continuous protein bridge across the inner membrane, periplasm and outer membrane. LptB, LptG, and LptF extract LPS (lipopolysaccharide) from the inner leaflet of the IM (inner membrane) through an ATPase-dependent mechanism; Escherichia coli, Pseudomonas aeruginosa, Neisseria meningitidis serogroup B / serotype 15, Neisseria meningitidis serogroup B / serotype 15 H44/76 [Hicks 2018]
- ATP + H2O + Lipid A/in -> ADP + phosphate + Lipid A/out (translocation of the lipid A core moiety across the inner membrane requires the ABC transporter MsbA,which mediates the flipping from the inner leaflet to the outer leaflet of the inner membrane, lipopolysaccharide translocation mechanism and system, structure modelling, overview); Escherichia coli [Suits 2008]
- ATP + H2O + lipopolysaccharide/in -> ADP + phosphate + lipopolysaccharide/out; Vibrio cholerae [Ward 2012]
- ATP + H2O + lipopolysaccharide[side 1] -> ADP + phosphate + lipopolysaccharide[side 2]; Escherichia coli, Pseudomonas aeruginosa, Neisseria meningitidis serogroup B / serotype 15, Neisseria meningitidis serogroup B / serotype 15 H44/76, Enterobacter cloacae, Klebsiella pneumoniae, Klebsiella pneumoniae ATCC 700721, Enterobacter cloacae ATCC 13047, Escherichia coli ATCC 700928 [Zhang 2016, Hicks 2018, Bos 2011, Verma 2022]

Substrates and products:
- ATPase assays are conducted for both LptB and LptB2FGC variants; Escherichia coli [Sherman 2014]
- ATP + H2O + Lipid A/in -> ADP + phosphate + Lipid A/out; Escherichia coli [Suits 2008]

Cofactors:
- ATP; Escherichia coli, Pseudomonas aeruginosa, Neisseria meningitidis serogroup B / serotype 15 [Suits 2008, Zhang 2016, Hicks 2018, Bos 2011]
- ATP (ATP hydrolysis induces conformational changes, the switch region moves and the side chain of H195 flips, ATP binding structure, overview. The H195 is imidazole side chain directly interacts with the gamma-phosphate of ATP. Through a bridging water molecule, the glutamate E163 contacts the beta-phosphate of the nucleotide); Escherichia coli [Sherman 2014]

Metals and ions:
- Mg2+ (required); Escherichia coli, Pseudomonas aeruginosa, Neisseria meningitidis serogroup B / serotype 15 [Zhang 2016, Hicks 2018, Bos 2011, Sherman 2014]

Activators (+):
- ATPase activity is substantially higher with the full complex; Escherichia coli, Pseudomonas aeruginosa, Neisseria meningitidis serogroup B / serotype 15 [Hicks 2018]
- novobiocin (LptB2FG activity and subsequent LPS transport are further enhanced in the presence of the antibiotic novobiocin, a hydrophobic DNA gyrase inhibitor); Pseudomonas aeruginosa, Neisseria meningitidis serogroup B / serotype 15 [Hicks 2018]
- novobiocin (LptB2FG activity and subsequent LPS transport are further enhanced in the presence of the antibiotic novobiocin, a hydrophobic DNA gyrase inhibitor. Novobiocin binds to the Q-loop and directly interacts with F90 and R91, strongly indicating that LptF/G's effect on LptB ATPase activity is mediated directly through their coupling interaction); Escherichia coli [Hicks 2018]

Inhibitors (-):
- the LptB2FG complex interacts with the other IM-bound subunit, LptC, and influences LPS extraction. LptC reduces the ATPase of the activity of the complex in vitro; Escherichia coli, Neisseria meningitidis serogroup B / serotype 15, Pseudomonas aeruginosa [Hicks 2018]
- (2E)-3-[1-cyclopropyl-7-[(1S)-1-(2,6-dichloro-3-fluorophenyl)ethoxy]-4-oxo-1,4-dihydroquinazolin-2-yl]prop-2-enoic acid; Enterobacter cloacae, Escherichia coli, Klebsiella pneumoniae [Verma 2022]
- (2E)-3-[2-(cyclopropylmethyl)-4-[(1S)-1-(2,6-dichloro-3-fluorophenyl)ethoxy]phenyl]prop-2-enoic acid; Enterobacter cloacae, Escherichia coli, Klebsiella pneumoniae [Verma 2022]
- (2E)-3-[2-cyclopropyl-4-[(1S)-1-(2,6-dichloro-3-fluorophenyl)ethoxy]phenyl]prop-2-enoic acid; Enterobacter cloacae, Escherichia coli, Klebsiella pneumoniae [Verma 2022]
- (2E)-3-[4-[(1S)-1-(2,6-dichloro-3-fluorophenyl)ethoxy]-2-methylphenyl]prop-2-enoic acid; Enterobacter cloacae, Escherichia coli, Klebsiella pneumoniae [Verma 2022]
- (2E)-3-[4-[(1S)-1-(2,6-dichloro-3-fluorophenyl)ethoxy]phenyl]prop-2-enoic acid; Enterobacter cloacae, Escherichia coli, Klebsiella pneumoniae [Verma 2022]
- (2E)-3-[4-cyano-6-[(1S)-1-(2,6-dichloro-3-fluorophenyl)ethoxy]quinolin-3-yl]prop-2-enoic acid; Enterobacter cloacae, Escherichia coli, Klebsiella pneumoniae [Verma 2022]
- (2E)-3-[4-cyclopropyl-6-[(1R)-1-(2,6-dichlorophenyl)-2-hydroxyethoxy]quinolin-3-yl]prop-2-enoic acid; Enterobacter cloacae, Escherichia coli, Klebsiella pneumoniae [Verma 2022]
- (2E)-3-[4-cyclopropyl-6-[(1S)-1-(1,4-dimethyl-1H-pyrazol-5-yl)ethoxy]quinolin-3-yl]prop-2-enoic acid; Enterobacter cloacae, Escherichia coli, Klebsiella pneumoniae [Verma 2022]
- (2E)-3-[4-cyclopropyl-6-[(1S)-1-(2,4-dichloropyridin-3-yl)ethoxy]quinolin-3-yl]prop-2-enoic acid; Enterobacter cloacae, Escherichia coli, Klebsiella pneumoniae [Verma 2022]
- (2E)-3-[4-cyclopropyl-6-[(1S)-1-(2,6-dichloro-3-fluorophenyl)ethoxy]-1-oxo-1lambda5-quinolin-3-yl]prop-2-enoic acid; Enterobacter cloacae, Escherichia coli, Klebsiella pneumoniae [Verma 2022]
- (2E)-3-[4-cyclopropyl-6-[(1S)-1-(2,6-dichloro-3-fluorophenyl)ethoxy]-8-(hydroxymethyl)quinolin-3-yl]prop-2-enoic acid; Enterobacter cloacae, Escherichia coli, Klebsiella pneumoniae [Verma 2022]
- (2E)-3-[4-cyclopropyl-6-[(1S)-1-(2,6-dichloro-3-fluorophenyl)ethoxy]cinnolin-3-yl]prop-2-enoic acid; Enterobacter cloacae, Escherichia coli, Klebsiella pneumoniae [Verma 2022]
- (2E)-3-[4-cyclopropyl-6-[(1S)-1-(2,6-dichloro-3-fluorophenyl)ethoxy]quinolin-3-yl]-N-(methanesulfonyl)prop-2-enamide; Enterobacter cloacae, Escherichia coli, Klebsiella pneumoniae [Verma 2022]
- (2E)-3-[4-cyclopropyl-6-[(1S)-1-(2,6-dichloro-3-fluorophenyl)ethoxy]quinolin-3-yl]prop-2-enamide; Enterobacter cloacae, Escherichia coli, Klebsiella pneumoniae [Verma 2022]
- (2E)-3-[4-cyclopropyl-6-[(1S)-1-(2,6-dichloro-3-fluorophenyl)ethoxy]quinolin-3-yl]prop-2-enoic acid; Enterobacter cloacae, Escherichia coli, Klebsiella pneumoniae [Verma 2022]
- (2E)-3-[4-cyclopropyl-6-[(1S)-1-(2,6-dichlorophenyl)ethoxy]quinolin-3-yl]prop-2-enoic acid; Enterobacter cloacae, Escherichia coli, Klebsiella pneumoniae [Verma 2022]
- (2E)-3-[4-cyclopropyl-6-[(propan-2-yl)oxy]quinolin-3-yl]prop-2-enoic acid; Enterobacter cloacae, Escherichia coli, Klebsiella pneumoniae [Verma 2022]
- (2E)-3-[5-cyclopropyl-3-[(1S)-1-(2,6-dichloro-3-fluorophenyl)ethoxy]-1,7-naphthyridin-6-yl]prop-2-enoic acid; Enterobacter cloacae, Escherichia coli, Klebsiella pneumoniae [Verma 2022]
- (2E)-3-[6-(1-cyclohexylethoxy)-4-cyclopropylquinolin-3-yl]prop-2-enoic acid; Enterobacter cloacae, Escherichia coli, Klebsiella pneumoniae [Verma 2022]
- (2E)-3-[6-[(1S)-1-(2,6-dichloro-3-fluorophenyl)ethoxy]-4-(1H-imidazol-1-yl)quinolin-3-yl]prop-2-enoic acid; Enterobacter cloacae, Escherichia coli, Klebsiella pneumoniae [Verma 2022]
- (2E)-3-[6-[(1S)-1-(2,6-dichloro-3-fluorophenyl)ethoxy]-4-(difluoromethyl)quinolin-3-yl]prop-2-enoic acid; Enterobacter cloacae, Escherichia coli, Klebsiella pneumoniae [Verma 2022]
- (2E)-3-[6-[(1S)-1-(2,6-dichloro-3-fluorophenyl)ethoxy]-4-(dimethylamino)quinolin-3-yl]prop-2-enoic acid; Enterobacter cloacae, Escherichia coli, Klebsiella pneumoniae [Verma 2022]
- (2E)-3-[6-[(1S)-1-(2,6-dichloro-3-fluorophenyl)ethoxy]-4-(fluoromethyl)quinolin-3-yl]prop-2-enoic acid; Enterobacter cloacae, Escherichia coli, Klebsiella pneumoniae [Verma 2022]
- (2E)-3-[6-[(1S)-1-(2,6-dichloro-3-fluorophenyl)ethoxy]-4-(oxetan-3-yl)quinolin-3-yl]prop-2-enoic acid; Enterobacter cloacae, Escherichia coli, Klebsiella pneumoniae [Verma 2022]
- (2E)-3-[6-[(1S)-1-(2,6-dichloro-3-fluorophenyl)ethoxy]-4-hydroxyquinolin-3-yl]prop-2-enoic acid; Enterobacter cloacae, Escherichia coli, Klebsiella pneumoniae [Verma 2022]
- (2E)-3-[6-[(1S)-1-(2,6-dichloro-3-fluorophenyl)ethoxy]-4-methylquinolin-3-yl]prop-2-enoic acid; Enterobacter cloacae, Escherichia coli, Klebsiella pneumoniae [Verma 2022]
- (2E)-3-[6-[(1S)-1-(2,6-dichloro-3-fluorophenyl)ethoxy]quinolin-3-yl]prop-2-enoic acid; Enterobacter cloacae, Escherichia coli [Verma 2022]
- (2E)-3-[6-[(1S)-1-(3-amino-2,6-dichlorophenyl)ethoxy]-4-cyclopropylquinolin-3-yl]prop-2-enoic acid; Enterobacter cloacae, Escherichia coli, Klebsiella pneumoniae [Verma 2022]
- (2E)-3-[6-[1-(2-chloro-6-cyanophenyl)ethoxy]-4-cyclopropylquinolin-3-yl]prop-2-enoic acid; Enterobacter cloacae, Escherichia coli, Klebsiella pneumoniae [Verma 2022]
- (2E)-3-[7-[(1S)-1-(2,6-dichloro-3-fluorophenyl)ethoxy]-1-methylnaphthalen-2-yl]prop-2-enoic acid; Enterobacter cloacae, Escherichia coli, Klebsiella pneumoniae [Verma 2022]
- (2E)-3-[8-(cyanomethyl)-4-cyclopropyl-6-[(1S)-1-(2,6-dichloro-3-fluorophenyl)ethoxy]quinolin-3-yl]prop-2-enoic acid; Enterobacter cloacae, Escherichia coli, Klebsiella pneumoniae [Verma 2022]
- (2E)-3-[8-borono-4-cyclopropyl-6-[(1S)-1-(2,6-dichloro-3-fluorophenyl)ethoxy]quinolin-3-yl]prop-2-enoic acid; Enterobacter cloacae, Escherichia coli, Klebsiella pneumoniae [Verma 2022]
- (3R,4R)-4-amino-1-[(2E)-3-[4-cyclopropyl-6-[(1S)-1-(2,6-dichloro-3-fluorophenyl)ethoxy]quinolin-3-yl]prop-2-enoyl]piperidine-3-carboxylic acid; Enterobacter cloacae, Escherichia coli, Klebsiella pneumoniae [Verma 2022]
- (E)-2-[4-cyclopropyl-6-[(1S)-1-(2,6-dichloro-3-fluorophenyl)ethoxy]quinolin-3-yl]ethene-1-sulfonic acid; Enterobacter cloacae, Escherichia coli, Klebsiella pneumoniae [Verma 2022]
- 1,3-dichloro-2-[(1S)-1-(3-cyclopropylphenoxy)ethyl]-4-fluorobenzene; Enterobacter cloacae, Escherichia coli, Klebsiella pneumoniae [Verma 2022]
- 2-(cyclopropyl[4-[(1S)-1-(2,6-dichloro-3-fluorophenyl)ethoxy]pyrimidin-2-yl]amino)-1,3-thiazole-4-carboxylic acid; Enterobacter cloacae, Escherichia coli, Klebsiella pneumoniae [Verma 2022]
- 2-cyclopropyl-4-[(1S)-1-(2,6-dichloro-3-fluorophenyl)ethoxy]pyridine; Enterobacter cloacae, Escherichia coli, Klebsiella pneumoniae [Verma 2022]
- 2-cyclopropyl-4-[(1S)-1-(2,6-dichloro-3-fluorophenyl)ethoxy]pyrimidine; Enterobacter cloacae, Escherichia coli, Klebsiella pneumoniae [Verma 2022]
- 2-cyclopropyl-6-[(1S)-1-(2,6-dichloro-3-fluorophenyl)ethoxy]pyridine; Enterobacter cloacae, Escherichia coli, Klebsiella pneumoniae [Verma 2022]
- 3-(3-[4-cyclopropyl-6-[(1S)-1-(2,6-dichloro-3-fluorophenyl)ethoxy]quinolin-3-yl]-1H-pyrazol-1-yl)propanoic acid; Enterobacter cloacae, Escherichia coli, Klebsiella pneumoniae [Verma 2022]
- 3-([2-cyclopropyl-6-[(1S)-1-(2,6-dichloro-3-fluorophenyl)ethoxy]pyridin-3-yl]amino)-3-oxopropanoic acid; Enterobacter cloacae, Escherichia coli, Klebsiella pneumoniae [Verma 2022]
- 3-[2-(2-aminoethoxy)-4-cyclopropyl-6-[(1S)-1-(2,6-dichloro-3-fluorophenyl)ethoxy]quinolin-3-yl]propanoic acid; Enterobacter cloacae, Escherichia coli, Klebsiella pneumoniae [Verma 2022]
- 3-[2-cyclopropyl-4-[(1S)-1-(2,6-dichloro-3-fluorophenyl)ethoxy]anilino]-3-oxopropanoic acid; Enterobacter cloacae, Escherichia coli, Klebsiella pneumoniae [Verma 2022]
- 3-[4-cyclopropyl-6-[(1S)-1-(2,6-dichloro-3-fluorophenyl)ethoxy]quinolin-3-yl]propanoic acid; Enterobacter cloacae, Escherichia coli, Klebsiella pneumoniae [Verma 2022]
- 3-[7-[(1S)-1-(2,6-dichloro-3-fluorophenyl)ethoxy]-3,4-dihydroisoquinolin-2(1H)-yl]propanoic acid; Enterobacter cloacae, Escherichia coli, Klebsiella pneumoniae [Verma 2022]
- 3-[[(2E)-3-[4-cyclopropyl-6-[(1S)-1-(2,6-dichloro-3-fluorophenyl)ethoxy]quinolin-3-yl]prop-2-enoyl]amino]pentanedioic acid; Enterobacter cloacae, Escherichia coli, Klebsiella pneumoniae [Verma 2022]
- 4-cyclopropyl-6-[(1S)-1-(2,6-dichloro-3-fluorophenyl)ethoxy]-3-[(E)-2-(2H-tetrazol-5-yl)ethenyl]quinoline; Enterobacter cloacae, Escherichia coli, Klebsiella pneumoniae [Verma 2022]
- 4-cyclopropyl-6-[(1S)-1-(2,6-dichloro-3-fluorophenyl)ethoxy]quinolin-3-ol; Enterobacter cloacae, Escherichia coli, Klebsiella pneumoniae [Verma 2022]
- 4-cyclopropyl-6-[(1S)-1-(2,6-dichlorophenyl)ethoxy]-3-[(E)-2-(2H-tetrazol-5-yl)ethenyl]quinoline; Enterobacter cloacae, Escherichia coli, Klebsiella pneumoniae [Verma 2022]
- 6-[(1S)-1-(2,6-dichlorophenyl)ethoxy]-4-(difluoromethyl)-3-[(E)-2-(2H-tetrazol-5-yl)ethenyl]quinoline; Enterobacter cloacae, Escherichia coli, Klebsiella pneumoniae [Verma 2022]
- [4-cyclopropyl-6-[(1S)-1-(2,6-dichloro-3-fluorophenyl)ethoxy]quinoline-3-sulfonyl]acetic acid; Enterobacter cloacae, Escherichia coli, Klebsiella pneumoniae [Verma 2022]
- N1-[2-cyclopropyl-4-[(1S)-1-(2,6-dichloro-3-fluorophenyl)ethoxy]phenyl]propanediamide; Enterobacter cloacae, Escherichia coli, Klebsiella pneumoniae [Verma 2022]
- N1-[2-cyclopropyl-6-[(1S)-1-(2,6-dichloro-3-fluorophenyl)ethoxy]pyridin-3-yl]propanediamide; Enterobacter cloacae, Escherichia coli, Klebsiella pneumoniae [Verma 2022]

IC50:
- 0.000002 mM for (2E)-3-[4-cyclopropyl-6-[(1S)-1-(2,6-dichloro-3-fluorophenyl)ethoxy]quinolin-3-yl]-N-(methanesulfonyl)prop-2-enamide (at pH 7.5 and 25°C); Escherichia coli [Verma 2022]
- 0.000002 mM for (2E)-3-[4-cyclopropyl-6-[(1S)-1-(2,6-dichlorophenyl)ethoxy]quinolin-3-yl]prop-2-enoic acid (at pH 7.5 and 25°C); Escherichia coli [Verma 2022]
- 0.000002 mM for 4-cyclopropyl-6-[(1S)-1-(2,6-dichlorophenyl)ethoxy]-3-[(E)-2-(2H-tetrazol-5-yl)ethenyl]quinoline (at pH 7.5 and 25°C); Escherichia coli [Verma 2022]
- 0.000003 mM for 4-cyclopropyl-6-[(1S)-1-(2,6-dichloro-3-fluorophenyl)ethoxy]-3-[(E)-2-(2H-tetrazol-5-yl)ethenyl]quinoline (at pH 7.5 and 25°C); Escherichia coli [Verma 2022]
- 0.000003 mM for 6-[(1S)-1-(2,6-dichlorophenyl)ethoxy]-4-(difluoromethyl)-3-[(E)-2-(2H-tetrazol-5-yl)ethenyl]quinoline (at pH 7.5 and 25°C); Escherichia coli [Verma 2022]
- 0.000004 mM for (2E)-3-[4-cyclopropyl-6-[(1S)-1-(2,6-dichloro-3-fluorophenyl)ethoxy]quinolin-3-yl]prop-2-enoic acid (at pH 7.5 and 25°C); Escherichia coli [Verma 2022]
- 0.000005 mM for (3R,4R)-4-amino-1-[(2E)-3-[4-cyclopropyl-6-[(1S)-1-(2,6-dichloro-3-fluorophenyl)ethoxy]quinolin-3-yl]prop-2-enoyl]piperidine-3-carboxylic acid (at pH 7.5 and 25°C); Escherichia coli [Verma 2022]
- 0.000006 mM for 3-(3-[4-cyclopropyl-6-[(1S)-1-(2,6-dichloro-3-fluorophenyl)ethoxy]quinolin-3-yl]-1H-pyrazol-1-yl)propanoic acid (at pH 7.5 and 25°C); Escherichia coli [Verma 2022]
- 0.000007 mM for (2E)-3-[4-cyclopropyl-6-[(1S)-1-(2,6-dichloro-3-fluorophenyl)ethoxy]quinolin-3-yl]prop-2-enamide (at pH 7.5 and 25°C); Escherichia coli [Verma 2022]
- 0.000007 mM for 3-[4-cyclopropyl-6-[(1S)-1-(2,6-dichloro-3-fluorophenyl)ethoxy]quinolin-3-yl]propanoic acid (at pH 7.5 and 25°C); Escherichia coli [Verma 2022]
- 0.000008 mM for (2E)-3-[6-[(1S)-1-(2,6-dichloro-3-fluorophenyl)ethoxy]-4-(difluoromethyl)quinolin-3-yl]prop-2-enoic acid (at pH 7.5 and 25°C); Escherichia coli [Verma 2022]
- 0.000008 mM for 6-[(1S)-1-(2,6-dichlorophenyl)ethoxy]-4-(difluoromethyl)-3-[(E)-2-(2H-tetrazol-5-yl)ethenyl]quinoline (at pH 7.5 and 25°C); Escherichia coli [Verma 2022]
- 0.000009 mM for 3-[[(2E)-3-[4-cyclopropyl-6-[(1S)-1-(2,6-dichloro-3-fluorophenyl)ethoxy]quinolin-3-yl]prop-2-enoyl]amino]pentanedioic acid (at pH 7.5 and 25°C); Escherichia coli [Verma 2022]
- 0.00001 mM for (2E)-3-[4-cyclopropyl-6-[(1S)-1-(2,6-dichloro-3-fluorophenyl)ethoxy]-8-(hydroxymethyl)quinolin-3-yl]prop-2-enoic acid (at pH 7.5 and 25°C); Escherichia coli [Verma 2022]
- 0.000012 mM for (2E)-3-[5-cyclopropyl-3-[(1S)-1-(2,6-dichloro-3-fluorophenyl)ethoxy]-1,7-naphthyridin-6-yl]prop-2-enoic acid (at pH 7.5 and 25°C); Escherichia coli [Verma 2022]
- 0.000012 mM for 3-([2-cyclopropyl-6-[(1S)-1-(2,6-dichloro-3-fluorophenyl)ethoxy]pyridin-3-yl]amino)-3-oxopropanoic acid (at pH 7.5 and 25°C); Escherichia coli [Verma 2022]
- 0.000013 mM for (2E)-3-[4-cyclopropyl-6-[(1S)-1-(2,6-dichloro-3-fluorophenyl)ethoxy]-1-oxo-1lambda5-quinolin-3-yl]prop-2-enoic acid (at pH 7.5 and 25°C); Escherichia coli [Verma 2022]
- 0.000014 mM for (2E)-3-[6-[(1S)-1-(3-amino-2,6-dichlorophenyl)ethoxy]-4-cyclopropylquinolin-3-yl]prop-2-enoic acid (at pH 7.5 and 25°C); Escherichia coli [Verma 2022]
- 0.000014 mM for (E)-2-[4-cyclopropyl-6-[(1S)-1-(2,6-dichloro-3-fluorophenyl)ethoxy]quinolin-3-yl]ethene-1-sulfonic acid (at pH 7.5 and 25°C); Escherichia coli [Verma 2022]
- 0.000018 mM for (2E)-3-[4-cyclopropyl-6-[(1S)-1-(2,4-dichloropyridin-3-yl)ethoxy]quinolin-3-yl]prop-2-enoic acid (at pH 7.5 and 25°C); Escherichia coli [Verma 2022]
- 0.00002 mM for (2E)-3-[4-cyclopropyl-6-[(1S)-1-(2,6-dichloro-3-fluorophenyl)ethoxy]cinnolin-3-yl]prop-2-enoic acid (at pH 7.5 and 25°C); Escherichia coli [Verma 2022]
- 0.00002 mM for (2E)-3-[6-[(1S)-1-(2,6-dichloro-3-fluorophenyl)ethoxy]-4-methylquinolin-3-yl]prop-2-enoic acid (at pH 7.5 and 25°C); Escherichia coli [Verma 2022]
- 0.00002 mM for (2E)-3-[8-(cyanomethyl)-4-cyclopropyl-6-[(1S)-1-(2,6-dichloro-3-fluorophenyl)ethoxy]quinolin-3-yl]prop-2-enoic acid (at pH 7.5 and 25°C); Escherichia coli [Verma 2022]
- 0.000024 mM for (2E)-3-[6-[1-(2-chloro-6-cyanophenyl)ethoxy]-4-cyclopropylquinolin-3-yl]prop-2-enoic acid (at pH 7.5 and 25°C); Escherichia coli [Verma 2022]
- 0.000025 mM for (2E)-3-[6-[(1S)-1-(2,6-dichloro-3-fluorophenyl)ethoxy]-4-(fluoromethyl)quinolin-3-yl]prop-2-enoic acid (at pH 7.5 and 25°C); Escherichia coli [Verma 2022]
- 0.000027 mM for N1-[2-cyclopropyl-6-[(1S)-1-(2,6-dichloro-3-fluorophenyl)ethoxy]pyridin-3-yl]propanediamide (at pH 7.5 and 25°C); Escherichia coli [Verma 2022]
- 0.000032 mM for (2E)-3-[7-[(1S)-1-(2,6-dichloro-3-fluorophenyl)ethoxy]-1-methylnaphthalen-2-yl]prop-2-enoic acid (at pH 7.5 and 25°C); Escherichia coli [Verma 2022]
- 0.000032 mM for 3-[2-(2-aminoethoxy)-4-cyclopropyl-6-[(1S)-1-(2,6-dichloro-3-fluorophenyl)ethoxy]quinolin-3-yl]propanoic acid (at pH 7.5 and 25°C); Escherichia coli [Verma 2022]
- 0.00004 mM for N1-[2-cyclopropyl-4-[(1S)-1-(2,6-dichloro-3-fluorophenyl)ethoxy]phenyl]propanediamide (at pH 7.5 and 25°C); Escherichia coli [Verma 2022]
- 0.000042 mM for 4-cyclopropyl-6-[(1S)-1-(2,6-dichloro-3-fluorophenyl)ethoxy]quinolin-3-ol (at pH 7.5 and 25°C); Escherichia coli [Verma 2022]
- 0.000046 mM for 2-(cyclopropyl[4-[(1S)-1-(2,6-dichloro-3-fluorophenyl)ethoxy]pyrimidin-2-yl]amino)-1,3-thiazole-4-carboxylic acid (at pH 7.5 and 25°C); Escherichia coli [Verma 2022]
- 0.00006 mM for 3-[2-cyclopropyl-4-[(1S)-1-(2,6-dichloro-3-fluorophenyl)ethoxy]anilino]-3-oxopropanoic acid (at pH 7.5 and 25°C); Escherichia coli [Verma 2022]
- 0.000078 mM for [4-cyclopropyl-6-[(1S)-1-(2,6-dichloro-3-fluorophenyl)ethoxy]quinoline-3-sulfonyl]acetic acid (at pH 7.5 and 25°C); Escherichia coli [Verma 2022]
- 0.0001 mM for (2E)-3-[2-cyclopropyl-4-[(1S)-1-(2,6-dichloro-3-fluorophenyl)ethoxy]phenyl]prop-2-enoic acid (at pH 7.5 and 25°C); Escherichia coli [Verma 2022]
- 0.00011 mM for (2E)-3-[4-cyano-6-[(1S)-1-(2,6-dichloro-3-fluorophenyl)ethoxy]quinolin-3-yl]prop-2-enoic acid (at pH 7.5 and 25°C); Escherichia coli [Verma 2022]
- 0.00012 mM for (2E)-3-[6-[(1S)-1-(2,6-dichloro-3-fluorophenyl)ethoxy]-4-(oxetan-3-yl)quinolin-3-yl]prop-2-enoic acid (at pH 7.5 and 25°C); Escherichia coli [Verma 2022]
- 0.00014 mM for (2E)-3-[6-[(1S)-1-(2,6-dichloro-3-fluorophenyl)ethoxy]quinolin-3-yl]prop-2-enoic acid (at pH 7.5 and 25°C); Escherichia coli [Verma 2022]
- 0.00015 mM for (2E)-3-[8-borono-4-cyclopropyl-6-[(1S)-1-(2,6-dichloro-3-fluorophenyl)ethoxy]quinolin-3-yl]prop-2-enoic acid (at pH 7.5 and 25°C); Escherichia coli [Verma 2022]
- 0.00029 mM for (2E)-3-[6-[(1S)-1-(2,6-dichloro-3-fluorophenyl)ethoxy]-4-(dimethylamino)quinolin-3-yl]prop-2-enoic acid (at pH 7.5 and 25°C); Escherichia coli [Verma 2022]
- 0.00045 mM for 2-cyclopropyl-4-[(1S)-1-(2,6-dichloro-3-fluorophenyl)ethoxy]pyrimidine (at pH 7.5 and 25°C); Escherichia coli [Verma 2022]
- 0.00046 mM for (2E)-3-[2-(cyclopropylmethyl)-4-[(1S)-1-(2,6-dichloro-3-fluorophenyl)ethoxy]phenyl]prop-2-enoic acid (at pH 7.5 and 25°C); Escherichia coli [Verma 2022]
- 0.00055 mM for (2E)-3-[4-cyclopropyl-6-[(1R)-1-(2,6-dichlorophenyl)-2-hydroxyethoxy]quinolin-3-yl]prop-2-enoic acid (at pH 7.5 and 25°C); Escherichia coli [Verma 2022]
- 0.0022 mM for (2E)-3-[4-[(1S)-1-(2,6-dichloro-3-fluorophenyl)ethoxy]-2-methylphenyl]prop-2-enoic acid (at pH 7.5 and 25°C); Escherichia coli [Verma 2022]
- 0.0022 mM for (2E)-3-[6-[(1S)-1-(2,6-dichloro-3-fluorophenyl)ethoxy]-4-(1H-imidazol-1-yl)quinolin-3-yl]prop-2-enoic acid (at pH 7.5 and 25°C); Escherichia coli [Verma 2022]
- 0.0034 mM for 2-cyclopropyl-4-[(1S)-1-(2,6-dichloro-3-fluorophenyl)ethoxy]pyridine (at pH 7.5 and 25°C); Escherichia coli [Verma 2022]
- 0.005 mM for (2E)-3-[6-[(1S)-1-(2,6-dichloro-3-fluorophenyl)ethoxy]-4-hydroxyquinolin-3-yl]prop-2-enoic acid (at pH 7.5 and 25°C); Escherichia coli [Verma 2022]
- 0.0058 mM for (2E)-3-[4-[(1S)-1-(2,6-dichloro-3-fluorophenyl)ethoxy]phenyl]prop-2-enoic acid (at pH 7.5 and 25°C); Escherichia coli [Verma 2022]
- 0.0072 mM for (2E)-3-[1-cyclopropyl-7-[(1S)-1-(2,6-dichloro-3-fluorophenyl)ethoxy]-4-oxo-1,4-dihydroquinazolin-2-yl]prop-2-enoic acid (at pH 7.5 and 25°C); Escherichia coli [Verma 2022]
- 0.01 mM for (2E)-3-[4-cyclopropyl-6-[(1S)-1-(1,4-dimethyl-1H-pyrazol-5-yl)ethoxy]quinolin-3-yl]prop-2-enoic acid (IC50 above 0.01 mM, at pH 7.5 and 25°C); Escherichia coli [Verma 2022]
- 0.01 mM for (2E)-3-[4-cyclopropyl-6-[(propan-2-yl)oxy]quinolin-3-yl]prop-2-enoic acid (IC50 above 0.01 mM, at pH 7.5 and 25°C); Escherichia coli [Verma 2022]
- 0.01 mM for 1,3-dichloro-2-[(1S)-1-(3-cyclopropylphenoxy)ethyl]-4-fluorobenzene (IC50 above 0.01 mM, at pH 7.5 and 25°C); Escherichia coli [Verma 2022]
- 0.01 mM for 2-cyclopropyl-6-[(1S)-1-(2,6-dichloro-3-fluorophenyl)ethoxy]pyridine (IC50 above 0.01 mM, at pH 7.5 and 25°C); Escherichia coli [Verma 2022]
- 0.039 mM for (2E)-3-[6-(1-cyclohexylethoxy)-4-cyclopropylquinolin-3-yl]prop-2-enoic acid (at pH 7.5 and 25°C); Escherichia coli [Verma 2022]
- 0.05 mM for 3-[7-[(1S)-1-(2,6-dichloro-3-fluorophenyl)ethoxy]-3,4-dihydroisoquinolin-2(1H)-yl]propanoic acid (IC50 above 0.05 mM, at pH 7.5 and 25°C); Escherichia coli [Verma 2022]

Function:
- identification of the specific subunit-to-subunit interactions that make the continuous transport of LPS from the cytoplasm to the exterior of the outer membrane by Lpt systems possible. The Lpt system is an oligomeric complex consisting of Lpt proteins A through G. The membrane-bound LptB, F, G and C subunits are connected to the LptD/E heterodimer in the OM by periplasmic LptA. LptB's catalytic activity couples to the LptF/G heterodimer's extraction of LPS like other ABC transporters, wherein the coupling helices of the TMD interact with the variable Q-loop of the NBD. Structural comparison of ATP-and ADP-bound LptB shows that ATP binding, hydrolysis and release induce conformational changes in the Q-loop region, mediated predominantly by two conserved residues (F90 and R91). LptC may be important to the efficient and stable assembly of the LptB2FG complex, in addition to directly transporting LPS; Escherichia coli [Hicks 2018]
- identification of the specific subunit-to-subunit interactions that make the continuous transport of LPS from the cytoplasm to the exterior of the outer membrane by Lpt systems possible. The Lpt system is an oligomeric complex consisting of Lpt proteins A through G. The membrane-bound LptB, F, G and C subunits are connected to the LptD/E heterodimer in the OM by periplasmic LptA. LptC may be important to the efficient and stable assembly of the LptB2FG complex, in addition to directly transporting LPS; Pseudomonas aeruginosa, Neisseria meningitidis serogroup B / serotype 15 [Hicks 2018]
- residue F90 is essential for proper formation of the Lpt inner membrane complex. crystal structures of LptB pre- and post-ATP hydrolysis suggest a role for an active site residue in phosphate exit. Residues E163, H195, and F90 of LptB are required for cell viability. E163 is essential for catalysis, through a bridging water molecule, this glutamate contacts the beta-phosphate of the nucleotide. ATP hydrolysis induces conformational changes. Conformational changes upon ATP hydrolysis show how reorganization of the active site causes changes in the region of LptB believed to interact with LptF/G. The dramatic movement of the switch region observed during ATP hydrolysis plays a critical role in communicating changes in the active site to changes in the transmembrane domains. The groove region of LptB is essential for interaction with inner membrane partners; Escherichia coli [Sherman 2014]
- evolution (LptB2FG represents a third distinct type of ABC transporter, deemed type-III); Escherichia coli, Pseudomonas aeruginosa, Neisseria meningitidis serogroup B / serotype 15 [Hicks 2018]
- evolution (the Lpt system does not function in a completely conserved manner in all Gram-negative bacteria); Neisseria meningitidis serogroup B / serotype 15 [Bos 2011]
- malfunction (mutations in the nucleotide-binding domain, LptB, of the transporter inactivates transporter function in vivo); Escherichia coli [Sherman 2014]
- malfunction (the C-term LptC mutation reduces the stability of the overall LptB2FGC complex, so increased LptB expression compensates by shifting the binding equilibrium in favor of the LptB2FG complex); Escherichia coli, Pseudomonas aeruginosa, Neisseria meningitidis serogroup B / serotype 15 [Hicks 2018]
- malfunction (the phenotypes of Neisseria meningitidis strains lacking LptB, LptC, LptH (EC 2.7.8.43), LptF, and LptG are identical to those lacking LptD or MsbA, i.e. the knockout mutants are viable but leaky and produce only very little LPS, which is not present at the cell surface); Neisseria meningitidis serogroup B / serotype 15 [Bos 2011]
- physiological function (Gram-negative bacteria have a dense outer membrane (OM) coating of lipopolysaccharides, which is essential to their survival. This coating is assembled by the LPS (lipopolysaccharide) transport (Lpt) system, a coordinated seven-subunit protein complex that spans the cellular envelope. LPS transport is driven by an ATPase-dependent mechanism dubbed the protein-bridge PEZ model, whereby a continuous stream of LPS molecules is pushed from subunit to subunit. The Lpt subunits form a continuous complex from the inner membrane (IM) to the OM and LPS is propelled along it continuously by the ATPase activity of LptB. Subunit-scale mechanisms of LPS transport include the novel ABC-like mechanism of the LptB2FG subcomplex and the lateral insertion of LPS into the OM by LptD/E, overview. The tightly regulated interactions between these connected subcomplexes suggest a pathway that can react dynamically to membrane stress and may prove to be a valuable target for new antibiotic therapies for Gram-negative pathogens. LPS is synthesized at the cytoplasmic side of the IM before it is transported to the OM. The LptB2FG tetramer extracts LPS from the outer leaflet of the IM and provides the energy to drive LPS transport through an ATPase-dependent mechanism, the LptB2FG complex drives LPS extraction from the IM to the periplasm); Escherichia coli [Hicks 2018]
- physiological function (Gram-negative bacteria have a dense outer membrane (OM) coating of lipopolysaccharides, which is essential to their survival. This coating is assembled by the LPS (lipopolysaccharide) transport (Lpt) system, a coordinated seven-subunit protein complex that spans the cellular envelope. LPS transport is driven by an ATPase-dependent mechanism dubbed the protein-bridge PEZ model, whereby a continuous stream of LPS molecules is pushed from subunit to subunit. The Lpt subunits form a continuous complex from the inner membrane (IM) to the OM and LPS is propelled along it continuously by the ATPase activity of LptB. Subunit-scale mechanisms of LPS transport include the novel ABC-like mechanism of the LptB2FG subcomplex and the lateral insertion of LPS into the OM by LptD/E, overview. The tightly regulated interactions between these connected subcomplexes suggest a pathway that can react dynamically to membrane stress and may prove to be a valuable target for new antibiotic therapies for Gram-negative pathogens. LPS is synthesized at the cytoplasmic side of the IM before it is transported to the OM. The LptB2FG tetramer extracts LPS from the outer leaflet of the IM and provides the energy to drive LPS transport through an ATPase-dependent mechanism. the LptB2FG complex drives LPS extraction from the IM to the periplasm); Pseudomonas aeruginosa, Neisseria meningitidis serogroup B / serotype 15 [Hicks 2018]
- physiological function (biosynthesis of lipopolysaccharide (LPS) in Gram-negative bacteria requires the transport of LPS to its destination, the outer leaflet of the outer membrane. In contrast to Escherichia coli, Neisseria meningitidis can survive without LPS and tolerates inactivation of genes involved in LPS synthesis and transport. LptA, LptB, LptC, LptE, LptF, and LptG proteins are not essential in Neisseria meningitidis and are not required for an essential process such as phospholipid transport. The LptD chaperone LptE is not directly involved in lipopolysaccharide transport in Neisseria meningitidis. LptC binds LPS); Neisseria meningitidis serogroup B / serotype 15 [Bos 2011]
- physiological function (the enzme is an LPS transporters. LPS transporters are ABC exporters that are known to export extremely hydrophobic compounds, such as lipids, drugs, and steroids. LptB is implicated in lipopolysaccharide transport to the outer membrane of Escherichia coli); Escherichia coli [Zhang 2016]

Enzyme: EC 7.5.2.5: ABC-type lipopolysaccharide transporter.
Protein:
- Enterobacter cloacae, Enterobacter cloacae ATCC 13047, Escherichia coli, Escherichia coli ATCC 700928, Klebsiella pneumoniae, Klebsiella pneumoniae ATCC 700721 [Verma 2022]
- gene msbA; Escherichia coli [Suits 2008]
- A0A071L2Z5; Pseudomonas aeruginosa [Hicks 2018]
- E6MYT4; Neisseria meningitidis serogroup B / serotype 15, Neisseria meningitidis serogroup B / serotype 15 H44/76 [Hicks 2018]
- E6MYT4 (and strain HB1, derived from H44/76 with the capsule locus, including the galE gene, inactivated resulting in expression of truncated LPS); Neisseria meningitidis serogroup B / serotype 15, Neisseria meningitidis serogroup B / serotype 15 H44/76 [Bos 2011]
- lptB (P0A9V1); Escherichia coli [Zhang 2016, Hicks 2018, Sherman 2014]
- msbA (Q9KQW9); Vibrio cholerae [Ward 2012]

References:
[Suits 2008] Suits, M.D.; Sperandeo, P.; Deho, G.; Polissi, A.; Jia, Z. Novel structure of the conserved gram-negative lipopolysaccharide transport protein A and mutagenesis analysis (2008), J. Mol. Biol., 380, 476-488.
[Ward 2012] Ward, A.B.; Guvench, O.; Hills, R.D. Coarse grain lipid-protein molecular interactions and diffusion with MsbA flippase (2012), Proteins, 80, 2178-2190.
[Zhang 2016] Zhang, C.; Chen, X.; Stephanopoulos, G.; Too, H.P. Efflux transporter engineering markedly improves amorphadiene production in Escherichia coli (2016), Biotechnol. Bioeng., 113, 1755-1763 .
[Hicks 2018] Hicks, G.; Jia, Z. Structural basis for the lipopolysaccharide export activity of the bacterial lipopolysaccharide transport system (2018), Int. J. Mol. Sci., 19, E2680 .
[Bos 2011] Bos, M.P.; Tommassen, J. The LptD chaperone LptE is not directly involved in lipopolysaccharide transport in Neisseria meningitidis (2011), J. Biol. Chem., 286, 28688-28696 .
[Sherman 2014] Sherman, D.J.; Lazarus, M.B.; Murphy, L.; Liu, C.; Walker, S.; Ruiz, N.; Kahne, D. Decoupling catalytic activity from biological function of the ATPase that powers lipopolysaccharide transport (2014), Proc. Natl. Acad. Sci. USA, 111, 4982-4987 .
[Verma 2022] Verma, V.; Wang, L.; Labadie, S.; Liang, J.; Sellers, B.; Wang, J.; Dong, L.; Wang, Q.; Zhang, S.; Xu, Z.; Zhang, Y.; Niu, Y.; Wang, X.; Wai, J.; Koehler, M.; Hu, H.; Alexander, M.; Nishiyama, M.; Miu, A.; Xu, Y.; Pang, J.; Katakam, A.; Reichelt, M.; Austin, C.D.; Ho, H.; Payandeh, J.; Koth, C.M. Discovery of inhibitors of the lipopolysaccharide transporter MsbA From a screening hit to potent wild-type Gram-negative activity (2022), J. Med. Chem., 65, 4085-4120.